H2BC18: pathway-derived functional interactions
Reactome functional interaction network. Organism: Homo sapiens.

H2BC18 is acted on by [catalysis] ATF2.